# Sulfur metabolism - Homo sapiens (human)
KEGG pathway hsa00920
Organism: Homo sapiens (human) (Eukaryotes > Animals > Mammals > Primates)
Class: Metabolism > Energy metabolism

Sulfur is an essential element for life and the metabolism of organic sulfur compounds plays an important role in the global sulfur cycle. Sulfur occurs in various oxidation states ranging from +6 in sulfate to -2 in sulfide (H2S). Sulfate reduction can occur in both an energy consuming assimilatory pathway and an energy producing dissimilatory pathway. The assimilatory pathway, which is found in a wide range of organisms, produces reduced sulfur compounds for the biosynthesis of S-containing amino acids and does not lead to direct excretion of sulfide. In the dissimilatory pathway, which is restricted to obligatory anaerobic bacterial and archaeal lineages, sulfate (or sulfur) is the terminal electron acceptor of the respiratory chain producing large quantities of inorganic sulfide. Both pathways start from the activation of sulfate by reaction with ATP to form adenylyl sulfate (APS). In the assimilatory pathway APS is converted to 3'-phosphoadenylyl sulfate (PAPS) and then reduced to sulfite, and sulfite is further reduced to sulfide by the assimilatory sulfite reductase. In the dissimilatory pathway APS is directly reduced to sulfite, and sulfite is further reduced to sulfide by the dissimilatory sulfite reductase. The capacity for oxidation of sulfur is quite widespread among bacteria and archaea, comprising phototrophs and chemolithoautotrophs. The SOX (sulfur-oxidation) system is a well-known sulfur oxidation pathway and is found in both photosynthetic and non-photosynthetic sulfur-oxidizing bacteria. Green sulfur bacteria and purple sulfur bacteria carry out anoxygenic photosynthesis with reduced sulfur compounds such as sulfide and elemental sulfur, as well as thiosulfate (in some species with the SOX system), as the electron donor for photoautotrophic growth. In some chemolithoautotrophic sulfur oxidizers (such as Thiobacillus denitrificans), it has been suggested that dissimilatory sulfur reduction enzymes operate in the reverse direction, forming a sulfur oxidation pathway from sulfite to APS and then to sulfate.

[Reactions]
Sulfate <=> Adenylyl sulfate. ATP + Sulfate <=> Diphosphate + Adenylyl sulfate (R00529, EC 2.7.7.4). Catalysed by 3'-phosphoadenosine 5'-phosphosulfate synthase: PAPSS2 (9060), PAPSS1 (9061).
Adenylyl sulfate => 3'-Phosphoadenylyl sulfate. ATP + Adenylyl sulfate <=> ADP + 3'-Phosphoadenylyl sulfate (R00509, EC 2.7.1.25). Catalysed by 3'-phosphoadenosine 5'-phosphosulfate synthase: PAPSS2, PAPSS1.
3'-Phosphoadenylyl sulfate => Adenylyl sulfate. 3'-Phosphoadenylyl sulfate + H2O <=> Adenylyl sulfate + Orthophosphate (R00508, EC 3.1.3.7). Catalysed by 3'(2'), 5'-bisphosphate nucleotidase: BPNT1 (10380); Golgi-resident PAP phosphatase: BPNT2 (54928).
Sulfite => Sulfate. Sulfite + Oxygen + H2O <=> Sulfate + Hydrogen peroxide (R00533, EC 1.8.3.1). Catalysed by sulfite oxidase: SUOX (6821).
Hydrogen sulfide => S-Sulfanylglutathione. Hydrogen sulfide + Glutathione + Quinone <=> S-Sulfanylglutathione + Hydroquinone (R11929, EC 1.8.5.8). Catalysed by eukaryotic sulfide quinone oxidoreductase: SQOR (58472).
S-Sulfanylglutathione => Sulfite. S-Sulfanylglutathione + Oxygen + H2O <=> Glutathione + Sulfite (R08678, EC 1.13.11.18). Catalysed by sulfur dioxygenase: ETHE1 (23474).
Methanethiol => Hydrogen sulfide. Methanethiol + Oxygen + H2O <=> Hydrogen sulfide + Formaldehyde + Hydrogen peroxide (R01851, EC 1.8.3.4). Catalysed by methanethiol oxidase: SELENBP1 (8991).
Thiosulfate => Sulfite. Thiosulfate + Cyanide ion <=> Sulfite + Thiocyanate (R01931, EC 2.8.1.1). Catalysed by thiosulfate/3-mercaptopyruvate sulfurtransferase: MPST (4357), TST (7263).

[Compounds on the reference map, across all species]
Acetate; Succinate; 3'-Phosphoadenylyl sulfate; Adenosine 3',5'-bisphosphate; Sulfate; L-Serine; L-Methionine; Acetaldehyde; Sulfur; Sulfite; L-Cysteine; L-Homocysteine; Propanoate; Adenylyl sulfate; Taurine; L-Homoserine; Hydrogen sulfide; Thiosulfate; Methanethiol; Acrylic acid; Dimethyl sulfide; Propenoyl-CoA; O-Acetyl-L-serine; 3-Hydroxypropanoate; O-Succinyl-L-homoserine; 4-Methylthio-2-oxobutanoic acid; Trithionate; Tetrathionate; S-Methyl-L-methionine; 2-(Methylthio)ethanesulfonate; S,S-Dimethyl-beta-propiothetin; 3-(Methylthio)propanoate; Dimethyl sulfone; Dimethyl sulfoxide; Methanesulfonic acid; Alkanesulfonate; S-Sulfanylglutathione; Polysulfide; 3-(Methylthio)propanoyl-CoA; 3-(Methylthio)acryloyl-CoA; (2R)-2-Hydroxy-4-(methylsulfanyl)butanoate; (2R)-4-(Dimethylsulfaniumyl)-2-hydroxybutanoate; Protein-trisulfide; 3-Aminopropyl(dimethyl)sulfanium; 3-Dimethylsulfoniopropionaldehyde

[Related pathways]
Glycine, serine and threonine metabolism; Cysteine and methionine metabolism; Propanoate metabolism

[References]
Grein F et al. Unifying concepts in anaerobic respiration: Insights from dissimilatory sulfur metabolism. Biochim Biophys Acta 1827:145-60 (2013) doi:10.1016/j.bbabio.2012.09.001
Fauque GD and Barton LL. Hemoproteins in dissimilatory sulfate- and sulfur-reducing prokaryotes. Adv Microb Physiol 60:1-90 (2012) doi:10.1016/B978-0-12-398264-3.00001-2
Sakurai H et al. Inorganic sulfur oxidizing system in green sulfur bacteria. Photosynth Res 104:163-76 (2010) doi:10.1007/s11120-010-9531-2
Falkenby LG et al. Quantitative proteomics of Chlorobaculum tepidum: insights into the sulfur metabolism of a phototrophic green sulfur bacterium. FEMS Microbiol Lett 323:142-50 (2011) doi:10.1111/j.1574-6968.2011.02370.x
Gregersen LH et al. Mechanisms and evolution of oxidative sulfur metabolism in green sulfur bacteria. Front Microbiol 2:116 (2011) doi:10.3389/fmicb.2011.00116
Beller HR et al. The genome sequence of the obligately chemolithoautotrophic, facultatively anaerobic bacterium Thiobacillus denitrificans. J Bacteriol 188:1473-88 (2006) doi:10.1128/JB.188.4.1473-1488.2006
Pott AS and Dahl C. Sirohaem sulfite reductase and other proteins encoded by genes at the dsr locus of Chromatium vinosum are involved in the oxidation of intracellular sulfur. Microbiology 144 ( Pt 7):1881-94 (1998) PMID:9695921
Frigaard NU and Dahl C. Sulfur metabolism in phototrophic sulfur bacteria. Adv Microb Physiol 54:103-200 (2009) doi:10.1016/S0065-2911(08)00002-7
